3-Chloro-cis,cis-muconate (cpd02254) in ModelSEED biochemistry

formula C6H3ClO4, charge -2, mass 174.0; SMILES O=C([O-])/C=C\C(Cl)=C/C(=O)[O-]; InChIKey ICMVYBXQDUXEEE-BXTBVDPRSA-L

Synonyms: (2E,4Z)-3-chlorohexa-2,4-dienedioate

KEGG C03585; MetaCyc CPD-279; ChEBI 17589

Formed in:
- O2 + 4-Chlorocatechol => 2 H+ + 3-Chloro-cis,cis-muconate (rxn02969, EC 1.13.11.1)
- 2-Chloro-5-oxo-2,5-dihydrofuran-2-acetate <=> H+ + 3-Chloro-cis,cis-muconate (rxn02970, EC 5.5.1.7)
- 4-Carboxymethylenebut-2-en-4-olide => 3-Chloro-cis,cis-muconate (rxn03692, EC 5.5.1.7)
Consumed in:
- H+ + 3-Chloro-cis,cis-muconate <=> CO2 + Cl- + Protoanemonin (rxn03691, EC 5.5.1.1)
- 3-Chloro-cis,cis-muconate <=> Cl- + 4-Carboxymethylenebut-2-en-4-olide (rxn06910, EC 5.5.1.7)